Relations of Homo sapiens LSM14A in Comparative Toxicogenomics Database, through Pathway Commons
Pathway Commons computed the links between genes from records about chemicals. Many just mean that two genes share a chemical or a treatment in the cited papers.

LSM14A has its expression controlled by INS [PMID 28628672].
LSM14A has its state changed by AQP7 [PMID 11972053, 32406909]; AQP9 [PMID 11972053, 19341753, 32406909]; AS3MT [PMID 28537708, 32406909]; CTSL [PMID 23968587, 32406909]; GSTO1 [PMID 16930657, 32406909]; OGA; PNP [PMID 12928150, 19248796, 32406909]; SLCO1B1 [PMID 16479312, 32406909].
LSM14A is affected by 3-isobutyl-1-methyl-7H-xanthine [PMID 28628672]; 4,4'-sulfonyldiphenol [PMID 28628672]; Aflatoxin B2 alpha [PMID 30157460]; CGP 52608 [PMID 28238834]; FR900359 [PMID 37730182]; Resveratrol [PMID 23557933]; aflatoxin B1 [PMID 30157460]; all-trans-retinoic acid [PMID 15498508]; aristolochic acid A [PMID 33212167]; arsenite(3-) [PMID 32406909]; benzo[a]pyrene [PMID 30157460]; benzo[a]pyrene diol epoxide I [PMID 19150397]; benzo[e]pyrene [PMID 30157460]; bisphenol A [PMID 37567409]; bisphenol F [PMID 28628672]; caffeine [PMID 35688186]; carbamazepine [PMID 25979313]; cobalt dichloride [PMID 19320972]; coumarin [PMID 35688186]; cyclosporin A [PMID 25562108]; dexamethasone [PMID 28628672]; doxorubicin [PMID 29803840]; enzyme inhibitor [PMID 23301498]; indometacin [PMID 28628672]; ivermectin [PMID 32959892].
LSM14A is affected by lead(0) [PMID 19921347]; menadione [PMID 20044591]; methapyrilene [PMID 30157460]; methyl methanesulfonate [PMID 23649840]; paracetamol [PMID 21420995]; ribonucleotide; sunitinib [PMID 31533062]; tamibarotene [PMID 15498508]; valproic acid [PMID 23179753, 25979313, 28001369, 29154799].
LSM14A is in a complex with G3BP1; RORA.